Organism: Pyrobaculum neutrophilum (strain DSM 2338 / JCM 9278 / NBRC 100436 / V24Sta) (Thermoproteus neutrophilus)

Member: Putative [LysW]-L-2-aminoadipate/[LysW]-L-glutamate phosphate reductase, gene lysY (Tneu_1837), UniProt B1YB54, EC 1.2.1.103, 1.2.1.106
  [amino-group carrier protein]-C-terminal-N-(1-carboxy-5-oxopentan-1-yl)-L-glutamine + phosphate + NADP(+) = [amino-group carrier protein]-C-terminal-N-(1-carboxy-5-phosphooxy-5-oxopentan-1-yl)-L-glutamine + NADPH + H(+) [RHEA:41948]
  [amino-group carrier protein]-C-terminal-gamma-(L-glutamyl-5-semialdehyde)-L-glutamate + phosphate + NADP(+) = [amino-group carrier protein]-C-terminal-gamma-(5-phospho-L-glutamyl)-L-glutamate + NADPH + H(+) [RHEA:52668]
  Location: Cytoplasm
  Evidence for the pathway: by sequence model
Member: Putative [LysW]-aminoadipate/[LysW]-glutamate kinase, gene lysZ (Tneu_1836), UniProt B1YB53, EC 2.7.2.17, 2.7.2.19
  [amino-group carrier protein]-C-terminal-N-(1,4-dicarboxybutan-1-yl)-L-glutamine + ATP = [amino-group carrier protein]-C-terminal-N-(1-carboxy-5-phosphooxy-5-oxopentan-1-yl)-L-glutamine + ADP [RHEA:41944]
  [amino-group carrier protein]-C-terminal-gamma-(L-glutamyl)-L-glutamate + ATP = [amino-group carrier protein]-C-terminal-gamma-(5-phospho-L-glutamyl)-L-glutamate + ADP [RHEA:52632]
  Location: Cytoplasm
  Function: Involved in both the arginine and lysine biosynthetic pathways. Phosphorylates the LysW-bound precursors glutamate (for arginine biosynthesis), respectively alpha-aminoadipate (for lysine biosynthesis).
  Evidence for the pathway: by sequence model

Sub-pathway: L-arginine from L-ornithine and carbamoyl phosphate
Step 3 of 3: Argininosuccinate lyase, gene argH (Tneu_1832), UniProt B1YB49, EC 4.3.2.1
  2-(N(omega)-L-arginino)succinate = fumarate + L-arginine [RHEA:24020]
  Location: Cytoplasm
  Evidence for the pathway: by sequence model

Pathway: L-arginine biosynthesis (amino-acid biosynthesis) in Pyrobaculum neutrophilum (strain DSM 2338 / JCM 9278 / NBRC 100436 / V24Sta) (Thermoproteus neutrophilus).
